MNXR134258: 4-Chlorobenzoate chlorohydrolase

Reaction: 4-chlorobenzoate + H2O = 4-hydroxybenzoate
Not balanced or not checked.
Compounds:
- 4-chlorobenzoate (MNXM1459; chebi:17861), C7H4ClO2, charge -1, SMILES O=C([O-])C1=CC=C(Cl)C=C1
- H2O (WATER; mnx:WATER), H2O, charge 0, SMILES [H]O[H]
- 4-hydroxybenzoate (MNXM164; chebi:17879), C7H5O3, charge -1, SMILES O=C([O-])C1=CC=C(O)C=C1
EC numbers: 3.8.1.6 (4-chlorobenzoate dehalogenase)

The same reaction in each source database:
- ModelSEED rxn00969 (4-Chlorobenzoate chlorohydrolase): H2O + 4-Chlorobenzoate = H+ + 4-Hydroxybenzoate
